References for The Lysosomal Autophagy and Apoptosis-related Protein, TMEM192 (TMEM192) Family (TC 9.B.134)
============================================================

Liu, Z., Y.J. Lv, Y.P. Song, X.H. Li, Y.N. Du, C.H. Wang, and L.K. Hu. (2012). Lysosomal membrane protein TMEM192 deficiency triggers crosstalk between autophagy and apoptosis in HepG2 hepatoma cells. Oncol Rep 28: 985-991.